Reaction: N-Acylsphingosine (MNXM1105910) + phosphate (MNXM9) = Ceramide 1-phosphate (MNXM741445) + H2O (WATER)
Not balanced or not checked.

The same reaction in each source database:
- SABIO-RK: H2O + Ceramide 1-phosphate = Phosphate + N-Acylsphingosine

Names: phosphatidate phosphatase
EC numbers: 3.1.3.4 (phosphatidate phosphatase)
Source identifiers: SABIO-RK 6098
MetaNetX MNXR149612
